Tetrahydrofolate interconversion in Streptococcus thermophilus (strain CNRZ 1066)

Class: One-carbon metabolism

Member: Formate--tetrahydrofolate ligase, gene fhs (str0791), UniProt Q5M083, EC 6.3.4.3
  (6S)-5,6,7,8-tetrahydrofolate + formate + ATP = (6R)-10-formyltetrahydrofolate + ADP + phosphate [RHEA:20221]
  Evidence for the pathway: by sequence model
Member: Bifunctional protein FolD, gene folD (str0611), UniProt Q5M0P7, EC 1.5.1.5, 3.5.4.9
  (6R)-5,10-methylene-5,6,7,8-tetrahydrofolate + NADP(+) = (6R)-5,10-methenyltetrahydrofolate + NADPH [RHEA:22812]
  (6R)-5,10-methenyltetrahydrofolate + H2O = (6R)-10-formyltetrahydrofolate + H(+) [RHEA:23700]
  Function: Catalyzes the oxidation of 5,10-methylenetetrahydrofolate to 5,10-methenyltetrahydrofolate and then the hydrolysis of 5,10-methenyltetrahydrofolate to 10-formyltetrahydrofolate.
  Evidence for the pathway: by sequence model
Member: Serine hydroxymethyltransferase, gene glyA (str0755), UniProt Q5M0B4, EC 2.1.2.1
  (6R)-5,10-methylene-5,6,7,8-tetrahydrofolate + glycine + H2O = (6S)-5,6,7,8-tetrahydrofolate + L-serine [RHEA:15481]
  Cofactors: pyridoxal 5'-phosphate
  Location: Cytoplasm
  Evidence for the pathway: by sequence model
